Organism: Chromobacterium violaceum (strain ATCC 12472 / DSM 30191 / JCM 1249 / CCUG 213 / NBRC 12614 / NCIMB 9131 / NCTC 9757 / MK)

Sub-pathway: L-valine from pyruvate
Step 2 of 4: Ketol-acid reductoisomerase (NADP(+)), gene ilvC (CV_0588), UniProt Q7P0H9, EC 1.1.1.86
  (2R)-2,3-dihydroxy-3-methylbutanoate + NADP(+) = (2S)-2-acetolactate + NADPH + H(+) [RHEA:22068]
  (2R,3R)-2,3-dihydroxy-3-methylpentanoate + NADP(+) = (S)-2-ethyl-2-hydroxy-3-oxobutanoate + NADPH + H(+) [RHEA:13493]
  Cofactors: Mg(2+)
  Evidence for the pathway: by sequence model
Step 3 of 4: Dihydroxy-acid dehydratase, gene ilvD (CV_1277), UniProt Q7NYJ7, EC 4.2.1.9
  (2R)-2,3-dihydroxy-3-methylbutanoate => 3-methyl-2-oxobutanoate + H2O [RHEA:24809]
  (2R,3R)-2,3-dihydroxy-3-methylpentanoate => (S)-3-methyl-2-oxopentanoate + H2O [RHEA:27694]
  Cofactors: [2Fe-2S] cluster, Mg(2+)
  Evidence for the pathway: by sequence model

Pathway: L-valine biosynthesis (amino-acid biosynthesis) in Chromobacterium violaceum (strain ATCC 12472 / DSM 30191 / JCM 1249 / CCUG 213 / NBRC 12614 / NCIMB 9131 / NCTC 9757 / MK).
